One subsystem of Parageobacillus thermoglucosidasius NCIMB 11955 genome-scale model (BioModels BIOMD0000001084), a genome-scale metabolic model of Parageobacillus thermoglucosidasius: 24 reactions and 32 genes.

reaction | equation | compartment | EC | gene rule | PMID
hydrogen-peroxide:hydrogen-peroxide oxidoreductase | 2 H2O2 → 2 H2O + Oxygen | cytosol | 1.11.1.21, 1.11.1.6 | RTMO03052 or RTMO04279 or RTMO03053 | -
L-Aspartic acid:oxygen oxidoreductase (deaminating) | H2O + L-Aspartate + Oxygen → Ammonium + H2O2 + Oxaloacetate | cytosol | 1.4.3.2, 1.4.3.16 | RTMO03769 | -
L-Aspartate:2-oxoglutarate aminotransferase | 2-Oxoglutarate + L-Aspartate ⇌ L-Glutamate + Oxaloacetate | cytosol | 2.6.1.1 | RTMO03310 or RTMO04309 | -
L-Phenylalanine:2-oxoglutarate aminotransferase | L-Phenylalanine + 2-Oxoglutarate ⇌ Phenylpyruvate + L-Glutamate | cytosol | 2.6.1.57, 2.6.1.5, 2.6.1.9, 2.6.1.1 | RTMO00246 or RTMO03134 or RTMO04309 or RTMO03795 or RTMO00859 or RTMO03310 | -
L-tyrosine:2-oxoglutarate aminotransferase | L-Glutamate + 3-(4-Hydroxyphenyl)pyruvate ⇌ 2-Oxoglutarate + L-Tyrosine | cytosol | 2.6.1.5, 2.6.1.57 | RTMO00246 or RTMO04309 or RTMO03795 or RTMO00859 or RTMO03134 or RTMO03310 | -
D-Alanine:2-oxoglutarate aminotransferase | D-Alanine + 2-Oxoglutarate → D-Glutamate + Pyruvate | cytosol | 2.6.1.21 | RTMO04036 or RTMO01867 | -
D-Phenylalanine:2-oxoglutarate aminotransferase | D-Phenylalanine + 2-Oxoglutarate ⇌ Phenylpyruvate + D-Glutamate | cytosol | 2.6.1.21 | RTMO04036 or RTMO01867 | -
5-Amino-2-oxopentanoate:2-oxoglutarate aminotransferase | L-Glutamate + 3-(Imidazol-4-yl)-2-oxopropyl → 2-Oxoglutarate + L-Histidinol (hisp_c) | cytosol | 2.6.1.9 | RTMO03795 | -
aromatic-amino-acid transaminase | L-Glutamate + 4-Methylthio-2-oxobutanoic → 2-Oxoglutarate + L-Methionine | cytosol | 2.6.1.57 | RTMO00246 or RTMO00859 or RTMO03134 | -
L-phenylalanine:NAD+ oxidoreductase (deaminating) | H2O + L-Phenylalanine + NAD+ → Ammonium + Phenylpyruvate + NADH + H+ | cytosol | 1.4.1.20 | RTMO00140 | -
4-hydroxy-2-oxopentanoate hydro-lyase (2-oxopent-4-enoate-forming) | H2O + 2-Hydroxy-2,4-pentadienoate → 4-Hydroxy-2-oxopentanoate | cytosol | 4.2.1.80 | RTMO01255 | -
4-hydroxy-2-oxopentanoate pyruvate-lyase (acetaldehyde-forming) | 4-Hydroxy-2-oxopentanoate → Pyruvate + H+ + Acetaldehyde | cytosol | 4.1.3.39, 4.1.2.n4, 4.1.2.- | RTMO01252 or RTMO03547 or RTMO01887 | -
acetaldehyde:NAD+ oxidoreductase (CoA-acetylating) | CoA + NAD+ + Acetaldehyde ⇌ Acetyl-CoA + NADH + H+ | cytosol | 1.2.1.10 | RTMO01253 or RTMO02838 or RTMO03546 or RTMO04740 or RTMO01888 | -
(S)-3-Hydroxydodecanoyl-CoA hydro-lyase | (S)-3-Hydroxydodecanoyl-CoA ⇌ H2O + 2-trans-Dodecenoyl-CoA | cytosol | 4.2.1.17, 4.2.1.74 | RTMO02614 or RTMO02615 or RTMO02306 or RTMO01440 | -
(2S,3S)-3-Hydroxy-2-methylbutanoyl-CoA hydro-liase | (2S,3S)-3-Hydroxy-2-methylbutanoyl-CoA → H2O + 2-Methylbut-2-enoyl-CoA | cytosol | 4.2.1.17 | RTMO02614 or RTMO02615 or RTMO02306 or RTMO01440 | -
(S)-3-Hydroxyhexadecanoyl-CoA hydro-lyase | (S)-3-Hydroxyhexadecanoyl-CoA ⇌ H2O + trans-Hexadec-2-enoyl-CoA | cytosol | 4.2.1.17, 4.2.1.74 | RTMO01440 or RTMO02306 or RTMO02614 or RTMO02615 | -
(S)-3-Hydroxytetradecanoyl-CoA hydro-lyase | (S)-3-Hydroxytetradecanoyl-CoA ⇌ H2O + trans-Tetradec-2-enoyl-CoA | cytosol | 4.2.1.17, 4.2.1.74 | RTMO02614 or RTMO01440 or RTMO02306 or RTMO02615 | -
(S)-Hydroxydecanoyl-CoA hydro-lyase | (S)-Hydroxydecanoyl-CoA + 3 H+ ⇌ trans-Dec-2-enoyl-CoA + H2O | cytosol | 4.2.1.17, 4.2.1.74 | RTMO02306 or RTMO01440 or RTMO02614 or RTMO02615 | -
(S)-Hydroxyoctanoyl-CoA hydro-lyase | (S)-Hydroxyoctanoyl-CoA ⇌ H2O + trans-Oct-2-enoyl-CoA | cytosol | 4.2.1.17, 4.2.1.74 | RTMO02614 or RTMO02306 or RTMO02615 or RTMO01440 | -
(S)-Hydroxyhexanoyl-CoA hydro-lyase | (S)-Hydroxyhexanoyl-CoA ⇌ H2O + trans-Hex-2-enoyl-CoA | cytosol | 4.2.1.17, 4.2.1.74 | RTMO01440 or RTMO02614 or RTMO02306 or RTMO02615 | -
(S)-3-Hydroxybutanoyl-CoA:NADP+ oxidoreductase | Acetoacetyl-CoA + NADPH + 4 H+ → 3-Hydroxybutanoyl-CoA + NADP+ | cytosol | 1.1.1.157 | RTMO04827 or RTMO02612 or RTMO04473 or RTMO01626 | -
D-phenylalanine:acceptor oxidoreductase (deaminating) | H2O + Menaquinone + D-Phenylalanine → Menaquinol + Ammonium + Phenylpyruvate | cytosol | 1.4.99.1 | RTMO05980 | -
(S)-3-hydroxybutanoyl-CoA hydro-lyase | (S)-3-Hydroxybutanoyl-CoA ⇌ H2O + Crotonoyl-CoA | cytosol | 4.2.1.17 | RTMO05997 | -
enoyl-CoA hydratase | H2O + Crotonoyl-CoA + 3 H+ → 3-Hydroxybutanoyl-CoA | cytosol | 4.2.1.17 | RTMO02614 or RTMO01440 or RTMO02615 or RTMO02306 | -

Subsystem: 00360 - Phenylalanine metabolism